JKAMP (Homo sapiens): relations recorded in Comparative Toxicogenomics Database
Pathway Commons computed the links between genes from records about chemicals. Many just mean that two genes share a chemical or a treatment in the cited papers.

JKAMP has its expression controlled by NAT10 [PMID 35877022]; NOG [PMID 27188386].
JKAMP has its state changed by AQP7 [PMID 11972053, 32406909]; AQP9 [PMID 11972053, 19341753, 32406909]; AS3MT [PMID 28537708, 32406909]; CTSL [PMID 23968587, 32406909]; GSTO1 [PMID 16930657, 32406909]; PNP [PMID 12928150, 19248796, 32406909]; SLCO1B1 [PMID 16479312, 32406909].
JKAMP is affected by N(alpha)-methyl-L-tryptophan [PMID 31054353]; Resveratrol [PMID 23557933]; aflatoxin B1 [PMID 27153756]; all-trans-retinoic acid [PMID 33167477]; arsenite(3-) [PMID 32406909]; benzo[a]pyrene diol epoxide I [PMID 19150397]; copper(II) sulfate [PMID 19549813]; cyclosporin A [PMID 25562108]; dicrotophos [PMID 28302478]; dorsomorphin [PMID 27188386]; doxorubicin [PMID 29803840]; formaldehyde [PMID 23649840]; methyl methanesulfonate [PMID 23649840]; ochratoxin A [PMID 30559759]; paracetamol [PMID 29067470]; rotenone [PMID 33512557]; temozolomide [PMID 31758290]; trichostatin A [PMID 26272509, 27188386]; valproic acid [PMID 23179753].
JKAMP is in a complex with G3BP1.